Causal activity model. Organism: Caenorhabditis elegans.

1. sulfatide binding, enabled by manf-1 [physical interaction: PMID 29497057]

Gene products: manf-1

Model: Manf-1 molecular function